Organism: Escherichia coli K-12
Assembly: Heterohexamer

Components:
- magnesium(2+) (CHEBI:18420), 1 copy
- zinc(2+) (CHEBI:29105), 2 copies
- rpoA (DNA-directed RNA polymerase subunit alpha, UniProt P0A7Z4), 2 copies
- rpoZ (DNA-directed RNA polymerase subunit omega, UniProt P0A800), 1 copy
- rpoC (DNA-directed RNA polymerase subunit beta', UniProt P0A8T7), 1 copy
- rpoB (DNA-directed RNA polymerase subunit beta, UniProt P0A8V2), 1 copy
- rpoH (RNA polymerase sigma factor RpoH, UniProt P0AGB3), 1 copy

EC: 2.7.7.6
Rhea reactions: RHEA:21248
PDB structures: 3lu0
Evidence: biological system reconstruction evidence based on paralogy evidence used in manual assertion (ECO:0005546)
References: PMID 30109846, PMID 28666008

Complex: DNA-directed RNA polymerase holoenzyme complex, SigmaH variant
Complex Portal accession: CPX-4887
Also called: DNA-directed RNA polymerase holoenzyme complex, SigmaH; DNA-directed RNA polymerase holoenzyme complex, Sigma32; DNA-directed RNA polymerase holoenzyme complex, heat stress variant

Catalyzes the transcription of RNA from an DNA template by acting as a nucleotidyl transferase that polymerizes ribonucleotides at the 3' end of an RNA transcript. Five subunits, rpoA/alpha, rpoB/beta, rpoC/beta' and rpoZ/omega form the catalytic core. To initiate promoter specific DNA transcription, the core enzyme has to bind a sigma factor, which helps to direct the polymerase to specific promoters. rpoH acts in response to higher temperature, markedly and transiently inducing a set of heat-shock proteins which control the folding, assembly, transport, repair and degradation of various proteins.

Properties: The RNAP holoenzyme structure resembles a crab claw with two pincers that generating a cleft for template DNA entry into the enzyme active site, located at the bottom of the cleft. The rpoC subunit forms one pincer, the clamp, and the rpoB subunit forms the other pincer. The clamp changes its position by moving between open and closed states. The formation of the alpha dimer is the first step in RNAP biogenesis and it acts as a scaffold for assembling the two largest subunits beta and beta-prime. One of the alpha subunits binds only to the beta subunit while the second alpha subunit largely contacts the beta-prime subunit but also makes minor contacts with the beta subunit. The omega subunit is the last component to assemble into the core complex and and binds mainly to the beta-prime subunit. The active site is formed by two double-psi beta-barrel domains, one from each of the rpoB and rpoC subunits.

Gene Ontology: DNA-templated transcription, initiation (GO:0006352); regulation of DNA-templated transcription, initiation (GO:2000142); cytosolic DNA-directed RNA polymerase complex (GO:0000345); DNA binding (GO:0003677); DNA-directed 5'-3' RNA polymerase activity (GO:0003899); response to heat (GO:0009408)